(R)-pantothenate biosynthesis in Zymomonas mobilis subsp. mobilis (strain ATCC 31821 / ZM4 / CP4)

Class: Cofactor biosynthesis

Sub-pathway: (R)-pantoate from 3-methyl-2-oxobutanoate
Step 1 of 2: 3-methyl-2-oxobutanoate hydroxymethyltransferase 1, gene panB1 (ZMO1952), UniProt Q5NL34, EC 2.1.2.11
  (6R)-5,10-methylene-5,6,7,8-tetrahydrofolate + 3-methyl-2-oxobutanoate + H2O = 2-dehydropantoate + (6S)-5,6,7,8-tetrahydrofolate [RHEA:11824]
  Cofactors: Mg(2+)
  Location: Cytoplasm
  Function: Catalyzes the reversible reaction in which hydroxymethyl group from 5,10-methylenetetrahydrofolate is transferred onto alpha-ketoisovalerate to form ketopantoate.
  Evidence for the pathway: by sequence model
Step 1 of 2: 3-methyl-2-oxobutanoate hydroxymethyltransferase 2, gene panB2 (ZMO1970), UniProt Q5NL16, EC 2.1.2.11
  (6R)-5,10-methylene-5,6,7,8-tetrahydrofolate + 3-methyl-2-oxobutanoate + H2O = 2-dehydropantoate + (6S)-5,6,7,8-tetrahydrofolate [RHEA:11824]
  Cofactors: Mg(2+)
  Location: Cytoplasm
  Function: Catalyzes the reversible reaction in which hydroxymethyl group from 5,10-methylenetetrahydrofolate is transferred onto alpha-ketoisovalerate to form ketopantoate.
  Evidence for the pathway: by sequence model

Sub-pathway: (R)-pantothenate from (R)-pantoate and beta-alanine
Step 1 of 1: Pantothenate synthetase, gene panC (ZMO1954), UniProt Q5NL15, EC 6.3.2.1
  (R)-pantoate + beta-alanine + ATP = (R)-pantothenate + AMP + diphosphate + H(+) [RHEA:10912]
  Location: Cytoplasm
  Function: Catalyzes the condensation of pantoate with beta-alanine in an ATP-dependent reaction via a pantoyl-adenylate intermediate.
  Evidence for the pathway: by sequence model
